Pathway figure: Interaction network analysis of the (A) visceral obesity pathway and (B) the cell cycle pathway, using the path designer of IPA
Paper: Visceral obesity and cell cycle pathways serve as links in the association between bisphenol A exposure and breast cancer. Tsu-Nai Wang, et al. Oncol Lett. 2020 Jul;20(1):33-42. PMC7285711, F3
Candidate Homo sapiens genes, from OCR of the figure and alias matching: CCNH, THRAP3, TFDP1, CCNE1, RB1, SHOX2

Caption: Interaction network analysis of the (A) visceral obesity pathway and (B) the cell cycle pathway, using the path designer of IPA. A simplified version of IPA pathway maps generated for genes that were commonly expressed in microarrays of human breast cells and breast tissue treated with BPA. Red and green nodes represent upregulated or downregulated genes. White nodes represent the genes in a pathway not available in the microarray for testing. Symbols represent the following: Concentric circle, complex/group; square, cytokine; rhombus, enzyme; dashed rectangle, ion channel; inverted triangle, kinase; rectangle, ligand-dependent nuclear receptor; circle, other; triangle, phosphatase; horizontal oval, transcription regulator; vertical oval, transmembrane receptor. BPA, bisphenol A; IPA, Ingenuity Pathway Analysis.
